Organism: Mus musculus
Source: UbiBrowser, known E3 ligase substrates

Substrates (3):
- Akt1 (Akt serine/threonine kinase 1): PMID 22199232
- Akt2 (Akt serine/threonine kinase 2): PMID 22199232
- Akt3 (Akt serine/threonine kinase 3): PMID 22199232

E3 family: Other
E3 ubiquitin ligase: Ttc3 (tetratricopeptide repeat domain 3)
